ANKRD40 (Homo sapiens): relations recorded in Comparative Toxicogenomics Database
Pathway Commons computed the links between genes from records about chemicals. Many just mean that two genes share a chemical or a treatment in the cited papers.

ANKRD40 has its state changed by ABCC1 [PMID 12018890, 23052202, 26598702]; AQP9 [PMID 15336539, 16968895, 19100828, 23563754, 25953102, 26598702]; CSF3 [PMID 22940758, 26598702]; SLC2A1 [PMID 17064664, 26598702].
ANKRD40 is affected by Arsenic Trioxide [PMID 26598702]; CGP 52608 [PMID 28238834]; all-trans-retinoic acid [PMID 33167477]; atrazine [PMID 22378314]; benzo[e]pyrene [PMID 30157460]; bisphenol A [PMID 20678512]; cadmium atom [PMID 35301059]; doxorubicin [PMID 29803840]; hydrogen peroxide [PMID 18951874]; methapyrilene [PMID 30157460]; perfluorohexanesulfonic acid [PMID 25812627]; perfluorononanoic acid [PMID 25812627]; perfluorooctanoic acid [PMID 25812627]; sunitinib [PMID 31533062].
ANKRD40 is in a complex with RORA.